DNAJC28 (Homo sapiens): relations recorded in Comparative Toxicogenomics Database

DNAJC28 is affected by (-)-epigallocatechin 3-gallate [PMID 22079256]; Licochalcone B [PMID 33647349]; atrazine [PMID 22378314]; chloropicrin [PMID 26352163, 28476498]; clothianidin [PMID 31626844]; copper(II) sulfate [PMID 19549813]; iron dichloride [PMID 35984750]; methylmercury chloride [PMID 28001369]; paracetamol [PMID 29067470]; potassium chromate [PMID 22079256]; silicon dioxide [PMID 25895662]; urethane [PMID 28818685].